Organism: Homo sapiens
Source: DisGeNet, disease

Members (3):
HP, IFNA2, ITGB6

Category: Hepatitis C, Chronic